phenothrin
Rattus norvegicus, Comparative Toxicogenomics Database, MeSH C006166

Interactions in context:
- phenothrin binds to and results in increased activity of NR1I2 protein (PMID 31538121)
- phenothrin binds to and results in decreased activity of NR1I3 protein (PMID 31538121)
